Curated chemical-gene interactions, Comparative Toxicogenomics Database
Organism: Mus musculus

Interactions in context:
- [the compound results in increased activity of ABCC1 protein] which results in increased export of APP protein (PMID 21881209)

Compound: Thiethylperazine (MeSH D013847)
